Pathway figure: Therapeutic targets and biological mechanisms of Centella asiatica on hepatic fibrosis: a study of network pharmacology
Paper: Potential therapeutic targets and biological mechanisms of Centella asiatica on hepatic fibrosis: a study of network pharmacology. Yuli Fan, et al. Ann Transl Med. 2021 Jun;9(11):932. PMC8263891, F6
Candidate Homo sapiens genes, from OCR of the figure and alias matching: RXFP2, INSL3, RELA, MMP13, APP

Caption: Relaxin signaling pathway.
